Regulator: hsa-miR-320d
Type: microRNA
Organism: Homo sapiens
Identifier: URS0000010C72_9606

Targets:
1. hsa-miR-320d (microRNA) represses the expression of GNAI1 by post transcriptional regulation. PMID 23691483